Adenosylcobalamin biosynthesis in Brucella abortus (strain S19)

Class: Cofactor biosynthesis

Member: Cobyric acid synthase, gene cobQ (BAbS19_I12440), UniProt B2S6E8
  Function: Catalyzes amidations at positions B, D, E, and G on adenosylcobyrinic A,C-diamide. NH(2) groups are provided by glutamine, and one molecule of ATP is hydrogenolyzed for each amidation.
  Evidence for the pathway: by sequence model

Sub-pathway: cob(II)yrinate a,c-diamide from sirohydrochlorin (anaerobic route)
Step 6 of 10: Cobalt-precorrin-5B C(1)-methyltransferase, gene cbiD (BAbS19_I12310), UniProt B2S6D5, EC 2.1.1.195
  Co-precorrin-5B + S-adenosyl-L-methionine = Co-precorrin-6A + S-adenosyl-L-homocysteine [RHEA:26285]
  Evidence for the pathway: by sequence model

Sub-pathway: adenosylcobalamin from cob(II)yrinate a,c-diamide
Step 7 of 7: Adenosylcobinamide-GDP ribazoletransferase, gene cobS (BAbS19_I08260), UniProt B2S5A0, EC 2.7.8.26
  alpha-ribazole + adenosylcob(III)inamide-GDP = adenosylcob(III)alamin + GMP + H(+) [RHEA:16049]
  alpha-ribazole 5'-phosphate + adenosylcob(III)inamide-GDP = adenosylcob(III)alamin 5'-phosphate + GMP + H(+) [RHEA:23560]
  Cofactors: Mg(2+)
  Location: Cell inner membrane; Multi-pass membrane protein
  Evidence for the pathway: by sequence model
